Pathway figure: Lymphopenia and DMTs for relapsing forms of MS
Paper: Lymphopenia and DMTs for relapsing forms of MS. Edward J. Fox, et al. Neurol Clin Pract. 2019 Feb;9(1):53-63. PMC6382377, F1
Text mining of the figure suggests these Homo sapiens genes: DHODH, CD52, E11S, ELL

Caption: The mechanisms of action of each DMT have not been fully elucidated in relapsing MS; the depiction shown in this schematic with respect to effects on lymphocytes is based on currently available evidence. Alemtuzumab is a humanized immunoglobulin-1 monoclonal anti-CD52 antibody that results in rapid lysis of lymphocytes. Daclizumab is a humanized monoclonal anti-CD25 antibody that leads to CD56BRIGHT expansion via interleukin-2 modulation, and consequently, to activated T-cell depletion. Dimethyl fumarate is believed to exert its lymphopenic effect through activation of the Nrf2 pathway, which leads to induction of the anti-inflammatory stress protein HO-1 and consequently apoptosis of primarily CD8+ T cells., Fingolimod is a sphingosine 1-phosphate (S1P) agonist; after binding to and activating S1P1, fingolimod acts as a functional antagonist and prevents CCR7+ lymphocytes, including naïve and central memory T cells and B cells, from exiting lymph nodes., Natalizumab is a humanized monoclonal anti-α4 integrin antibody that binds α4β1 integrin (very late antigen-4 [VLA-4]) and prevents lymphocytes from crossing the blood–brain barrier (BBB) and entering the CNS. Ocrelizumab is a recombinant humanized monoclonal antibody directed against CD20-expressing B-cells; it results in antibody-dependent cellular cytolysis following cell surface binding to B lymphocytes. Teriflunomide inhibits de novo pyrimidine synthesis in rapidly dividing cells by inhibiting the enzyme dihydroorotate dehydrogenase (DHODH), causing a cytostatic effect on activated/proliferating T and B cells.
